Pathway figure: Microbial engineering for shikimic acid synthesis
Paper: Combinatorial optimization engineering for the high-level production of shikimic acid in Escherichia coli. Changyang Yang, et al. Microb Cell Fact. 2026;25(NA). PMC13326388, F1

Caption: Microbial engineering for shikimic acid synthesis. Shikimic acid is synthesized from PEP and E4P through series of enzymatic reactions. To enhance shikimic acid synthesis, several strategies were conducted: (i) replacing PTS system by introducing a Zymomonas mobilis-derived non-phosphorylative glucose uptake system to enhance PEP supply; (ii) blocking pyruvate bypass for reducing byproduct formation and enhance precursor availability; (iii) enhancing the PP and shikimic acid pathways for promoting its synthesis by enhancing metabolic flux through these interconnected pathways; and (iv) optimizing fermentation conditions for altering substrate utilization. Genes: glf, glucose-stimulated protein; glk, glucokinase; aroG, 3-deoxy-d-arabino-heptulosonate-7-phosphate synthase; aroB, 3-dehydroquinate synthase; aroD, 3-dehydroquinate dehydratase; aroE, shikimic acid dehydrogenase; ldhA, lactate dehydrogenase; poxB, pyruvate dehydrogenase; adhE, alcohol dehydrogenase; pta, phosphate acetyltransferase; tktA, transketolase; talB, transaldolase; zwf, glucose-6-phosphate dehydrogenase. G6P glucose-6-phosphate, F6P fructose-6-phosphate, G3P glyceraldehyde-3-phosphate, Ru5P ribulose-5-phosphate; Xu5P xylulose-3-phosphate, R5P ribose-5-phosphate, S7P sedobertulose-7-phosphate, DAHP 3-deoxy-d-arabino-heptulosonate-7-phosphate, DHQ 3-dehydroquinate, DHS 3-dehydroshikimic acid
